OGA (meningioma expressed antigen 5 (hyaluronidase))
Signalling relations curated in SPIKE. Organism: Homo sapiens.

- Upstream: MYC inhibits (-) OGA by transcription regulation. MYC putative target genes [Zeller 2006, PMID 17093053]
- Interacts with: HAP1 (Y2H) [PMID 16169070]